Regulon: SO1703 regulon
Species: Shewanella sediminis HAW-EB3
Database: RegPrecise 3
Biological process: Multidrug resistance
Regulator family: TetR
Regulator locus tag: Ssed_2917
Regulog: SO1703 - Shewanellaceae
Regulator type: Transcription factor
Regulation mode: repressor
Size: 3 genes in 1 operons
Method: comparative genomics reconstruction; positions are relative to the first gene's start codon

Regulated operons:
Operon SO1703-Shew_3566-Sden_2206
  Site: AATTCTTTAACTGAGGAATA at -24 (score 5.7)
  SO1703 (Ssed_2917): Transcriptional regulator, TetR family
  Shew_3566 (Ssed_2916): efflux transporter, RND family, MFP subunit
  Sden_2206 (Ssed_2915): Acriflavin resistance transporter, membrane protein
